A drug

Properties
* Formula: C18H29N3O5. HCl
* Exact mass: 403.1874
* Mol weight: 403.90

Efficacy
* Bronchodilator, beta2-Adrenergic receptor agonist

Targets
* ADRB2

Pathways of the targets
* Calcium signaling pathway (hsa04020)
* cAMP signaling pathway (hsa04024)
* Neuroactive ligand-receptor interaction (hsa04080)

Interactions
* Drug interaction

Class
* Cardiovascular agent
* DG01456  Adrenergic receptor agonist
* DG01455  beta-Adrenergic receptor agonist
* DG01452  beta2-Adrenergic receptor agonist

Name of this drug: Bambuterol hydrochloride
KEGG drug D07489
Also called: Bambec (TN)

Classification
* Anatomical Therapeutic Chemical (ATC) classification > R RESPIRATORY SYSTEM > R03 DRUGS FOR OBSTRUCTIVE AIRWAY DISEASES > R03C ADRENERGICS FOR SYSTEMIC USE > R03CC Selective beta-2-adrenoreceptor agonists > R03CC12 Bambuterol
* Drug groups > Cardiovascular agent > DG01456  Adrenergic receptor agonist > DG01455  beta-Adrenergic receptor agonist > DG01452  beta2-Adrenergic receptor agonist > DG01060  Bambuterol
* Target-based classification of drugs > G Protein-coupled receptors > Rhodopsin family > Adrenaline > ADRB2

Comment
* Phenethylamine derivative
* Active form of prodrug: Terbutaline
* ATC code: R03CC12
* Chemical structure group: DG01060

Cross-references
* CAS: 81732-46-9
* PubChem: 51091814
* ChEBI: 59167
* LigandBox: D07489
